L-methionine biosynthesis via salvage pathway in Klebsiella variicola (strain 342) (Klebsiella pneumoniae)

Class: Amino-acid biosynthesis

Sub-pathway: S-methyl-5-thio-alpha-D-ribose 1-phosphate from S-methyl-5'-thioadenosine (hydrolase route)
Step 1 of 2: 5'-methylthioadenosine/S-adenosylhomocysteine nucleosidase, gene mtnN (KPK_4559), UniProt B5Y1L0, EC 3.2.2.9
  S-adenosyl-L-homocysteine + H2O = S-(5-deoxy-D-ribos-5-yl)-L-homocysteine + adenine [RHEA:17805]
  S-methyl-5'-thioadenosine + H2O = 5-(methylsulfanyl)-D-ribose + adenine [RHEA:13617]
  5'-deoxyadenosine + H2O => 5-deoxy-D-ribose + adenine [RHEA:29859]
  Evidence for the pathway: by sequence model
Step 2 of 2: Methylthioribose kinase, gene mtnK (KPK_3950), UniProt B5XZW3, EC 2.7.1.100
  5-(methylsulfanyl)-D-ribose + ATP = 5-(methylsulfanyl)-alpha-D-ribose 1-phosphate + ADP + H(+) [RHEA:22312]
  Function: Catalyzes the phosphorylation of methylthioribose into methylthioribose-1-phosphate.
  Evidence for the pathway: by sequence model

Sub-pathway: L-methionine from S-methyl-5-thio-alpha-D-ribose 1-phosphate
Step 1 of 6: Methylthioribose-1-phosphate isomerase, gene mtnA (KPK_3949), UniProt B5XZW2, EC 5.3.1.23
  5-(methylsulfanyl)-alpha-D-ribose 1-phosphate = 5-(methylsulfanyl)-D-ribulose 1-phosphate [RHEA:19989]
  Function: Catalyzes the interconversion of methylthioribose-1-phosphate (MTR-1-P) into methylthioribulose-1-phosphate (MTRu-1-P).
  Evidence for the pathway: by sequence model
Step 2 of 6: Methylthioribulose-1-phosphate dehydratase, gene mtnB (KPK_3941), UniProt B5XZV4, EC 4.2.1.109
  5-(methylsulfanyl)-D-ribulose 1-phosphate = 5-methylsulfanyl-2,3-dioxopentyl phosphate + H2O [RHEA:15549]
  Cofactors: Zn(2+)
  Function: Catalyzes the dehydration of methylthioribulose-1-phosphate (MTRu-1-P) into 2,3-diketo-5-methylthiopentyl-1-phosphate (DK-MTP-1-P).
  Evidence for the pathway: by sequence model
Step 3 of 6: Enolase-phosphatase E1, gene mtnC (KPK_3930), UniProt B5XZU3, EC 3.1.3.77
  5-methylsulfanyl-2,3-dioxopentyl phosphate + H2O = 1,2-dihydroxy-5-(methylsulfanyl)pent-1-en-3-one + phosphate [RHEA:21700]
  Cofactors: Mg(2+)
  Function: Bifunctional enzyme that catalyzes the enolization of 2,3-diketo-5-methylthiopentyl-1-phosphate (DK-MTP-1-P) into the intermediate 2-hydroxy-3-keto-5-methylthiopentenyl-1-phosphate (HK-MTPenyl-1-P), which is then dephosphorylated to form the acireductone 1,2-dihydroxy-3-keto-5-methylthiopentene (DHK-MTPene).
  Evidence for the pathway: by sequence model
Step 4 of 6: Enolase-phosphatase E1, gene mtnC (KPK_3930), UniProt B5XZU3, EC 3.1.3.77
  5-methylsulfanyl-2,3-dioxopentyl phosphate + H2O = 1,2-dihydroxy-5-(methylsulfanyl)pent-1-en-3-one + phosphate [RHEA:21700]
  Cofactors: Mg(2+)
  Function: Bifunctional enzyme that catalyzes the enolization of 2,3-diketo-5-methylthiopentyl-1-phosphate (DK-MTP-1-P) into the intermediate 2-hydroxy-3-keto-5-methylthiopentenyl-1-phosphate (HK-MTPenyl-1-P), which is then dephosphorylated to form the acireductone 1,2-dihydroxy-3-keto-5-methylthiopentene (DHK-MTPene).
  Evidence for the pathway: by sequence model
